SSB: innate immunity interactions
Curated in InnateDB. Organism: Homo sapiens.

BMI1 interacts with SSB (physical association). coimmunoprecipitation, epithelial cell, prostate gland, PMID 24457600; affinity chromatography technology, PMID 24457600
Cleavage reaction involving GZMB and SSB (protein cleavage; GZMB as enzyme, SSB as enzyme target). protease assay, PMID 16178869; protease assay, kidney cell line, PMID 17945310
Cleavage reaction involving GZMH and SSB (protein cleavage; GZMH as enzyme, SSB as enzyme target). protease assay, PMID 19039329
Cleavage reaction involving GZMK and SSB (protein cleavage; GZMK as enzyme, SSB as enzyme target). protease assay, PMID 19039329
Complex of 37 interactors (physical association). anti tag coimmunoprecipitation, epithelial cell, embryonic kidney cell line, PMID 21903422
RNF2 interacts with SSB (physical association). anti bait coimmunoprecipitation, epithelial cell, prostate gland, PMID 24457600; affinity chromatography technology, PMID 24457600
SSB interacts with XIAP (translational regulation). affinity chromatography technology, PMID 17287399; nucleic acid uv cross-linking assay, PMID 10848591; coimmunoprecipitation, epithelial cell, cervical cancer cell line, PMID 12482981
SUZ12 interacts with SSB (physical association). anti bait coimmunoprecipitation, epithelial cell, prostate gland, PMID 24457600; affinity chromatography technology, PMID 24457600